RIPOR2: pathway-derived functional interactions
Reactome functional interaction network. Organism: Homo sapiens.

- RIPOR2 is acted on by [activation] OTOG, OTOGL, STRC.
- RIPOR2 is functionally linked, without direction, to [same complex] CAPZA1, CAPZA2, CAPZB, CASK, CDH23, CIB2, CLIC5, EPB41L1, EPB41L3, EPS8, EPS8L2, ESPN, ESPNL, EZR, FSCN2, GRXCR1, GRXCR2, GSN, LHFPL5, MPP1, MSN, MYH9, MYO15A, MYO1C, MYO3A, MYO3B, MYO7A, PCDH15, PJVK, PLS1, RDX, SPTAN1, SPTBN1, TMC1, TMC2, TMIE, TPRN, TRIOBP, TWF1, TWF2, USH1C, USH1G, WHRN, XIRP2.